MIR921 (Homo sapiens): relations recorded in Comparative Toxicogenomics Database

MIR921 is affected by Radon [PMID 23294299]; benzo[a]pyrene [PMID 27901495]; valproic acid [PMID 29154799].